IFNA5: pathway-derived functional interactions
Reactome functional interaction network. Organism: Homo sapiens.

IFNA5 acts on [activation, catalysis, inhibition, same complex, shared input] IFNAR2, JAK1, STAT2.
IFNA5 acts on [catalysis, inhibition, same complex, shared input] IFNAR1, TYK2.
IFNA5 acts on and is acted on by [catalysis, shared input] IFNA1, IFNA10, IFNA14, IFNA16, IFNA17, IFNA2, IFNA21, IFNA4, IFNA6, IFNA7, IFNA8, IFNB1.
IFNA5 acts on and is inhibited (-) by [catalysis, inhibition, same complex, shared input] STAT1.
IFNA5 is acted on by [catalysis] PTPN1.
IFNA5 is functionally linked, without direction, to [catalysis, inhibition] PTPN11, PTPN6.
IFNA5 is functionally linked, without direction, to [same complex, same reaction, shared input] SOCS1, SOCS3.
IFNA5 is functionally linked, without direction, to [same reaction] FOS, JUN, NFATC1, NFATC2, NFATC3.
IFNA5 is inhibited by (-) [inhibition] RPS27A, UBA52, UBB, UBC.